Organism: Homo sapiens

Regulation collected from pathway and interaction resources:
1. FOXA2 (Hepatocyte nuclear factor 3-beta) represses transcription of [this gene product] [Pavlidis2021, ReMap, DoRothEA confidence D; PMID 23236509]
2. NEUROD1 (Neurogenic differentiation factor 1) induces transcription of [this gene product] [Pavlidis2021; PMID 23236509]
3. PDX1 (Pancreas/duodenum homeobox protein 1) induces transcription of [this gene product] [Pavlidis2021, ReMap, DoRothEA confidence D; PMID 23236509]
4. hsa-miR-125b targets the mRNA of [this gene product] [miRecords; PMID 20194440]

Intercellular roles and location: intracellular

Target: ST18
Identifier: O60284
Protein name: Suppression of tumorigenicity 18 protein